Methylprednisolone Acetate
Oryctolagus cuniculus, Comparative Toxicogenomics Database, MeSH D000077555

Methylprednisolone Acetate results in decreased expression of mRNA:
- DCN, MMP1, MMP13, MMP3, NR3C1, PTGS2, SPP1, TIMP1, VCAN (PMID 15693093)

Methylprednisolone Acetate results in increased expression of mRNA:
- HSP90AB1, NR3C1, TGFB1, TIMP3 (PMID 15693093)
